Potassium voltage-gated channel, shaker-related subfamily, beta member 3 (gene KCNAB3, UniProt A2VDT0, BMDBP02603)

Organism: Bos taurus
Type: enzyme
General function: Energy production and conversion

Associated metabolites:
Potassium